DMTF1 (cyclin D binding myb-like transcription factor 1)
Signalling relations curated in SPIKE. Organism: Homo sapiens.

Interacts with: ATF7IP (Y2H) [PMID 15231748]